Reactions and enzymes of one metabolic pathway
- 7-dehydrocholesterol reductase (EC 1.3.1.21) [Homo sapiens DHCR7; Mus musculus Dhcr7; Arabidopsis thaliana DWF5]: cholesterol + NADP+ = cholesta-5,7-dien-3beta-ol + NADPH + H+
   note: natural substrates
   ids: KEGG R01456; MetaCyc RXN66-323; SABIO-RK 1634; BRENDA BR33764
- DELTA24-sterol reductase (EC 1.3.1.72) [Homo sapiens DHCR24; Mus musculus Dhcr24; Arabidopsis thaliana DIM]: cycloartenol + NADPH + H+ = cycloartanol + NADP+
   note: Putative reaction.; natural substrates
   ids: MetaCyc RXN-4282; BRENDA BS189405
- DELTA7-sterol 5(6)-desaturase (EC 1.14.19.20) [Homo sapiens SC5D; Mus musculus Sc5d; Saccharomyces cerevisiae S288C ERG3; Arabidopsis thaliana STE1, HDF7]: 5alpha-cholest-7-en-3beta-ol + 2 ferrocytochrome b5 + O2 + 2 H+ = cholesta-5,7-dien-3beta-ol + 2 ferricytochrome b5 + 2 H2O
   note: natural substrates
   ids: KEGG R07215; MetaCyc 1.14.21.6-RXN; SABIO-RK 14442; BRENDA BS258666,BS432737
- 4alpha-methylsterol monooxygenase (EC 1.14.18.9) [Homo sapiens MSMO1; Mus musculus Msmo1; Arabidopsis thaliana SMO1-1, SMO1-2, SMO1-3, SMO2-1, SMO2-2]: cycloartanol + ferrocytochrome b5 + dioxygen + H+ = (3beta,9beta)-4alpha-demethyl-4alpha-carboxy-9,19-cyclolanost-3-ol + ferricytochrome b5 + H2O
   note: natural substrates, protein
   ids: MetaCyc RXN-20433
-  (EC 1.14.18.M9): 4alpha-methyl-5alpha-cholest-7-en-3beta-ol + ferrocytochrome b5 + dioxygen + H+ = 4alpha-carboxy-5alpha-cholest-7-en-3beta-ol + ferricytochrome b5 + H2O
   note: natural substrates, protein
   ids: MetaCyc RXN-20440
- sterol 14alpha-demethylase (EC 1.14.14.154) [Homo sapiens CYP51A1; Mus musculus Cyp51a1; Saccharomyces cerevisiae S288C ERG11; Arabidopsis thaliana CYP51G1]: 4alpha,14alpha-dimethyl-cholesta-8-enol + dioxygen + reduced [NADPH-hemoprotein reductase] = 4alpha-methyl-cholesta-8,14-dienol + formate + H2O + oxidized [NADPH-hemoprotein reductase] + H+
   note: natural substrates, generic, protein
   ids: MetaCyc RXN-20438
- 3beta-hydroxysteroid 3-dehydrogenase (EC 1.1.1.270) [Homo sapiens HSD3B1, AKR1C1, HSD17B7, DHRS11; Mus musculus Hsd3b1, Hsd3b4, Hsd3b5, Hsd17b7, Dhrs11; Saccharomyces cerevisiae S288C ERG27]: 31-norcycloartanol + NADP+ = 31-norcycloartanone + NADPH + H+
   note: This reaction is similar to E.C. 1.1.1.270.; natural substrates
   ids: MetaCyc RXN-20435
- Cycloeucalenol cycloisomerase (EC 5.5.1.9) [Arabidopsis thaliana CPI1]: 31-norcycloartanol = 4alpha,14alpha-dimethyl-cholesta-8-enol
   note: natural substrates
   ids: MetaCyc RXN-20436
- cholestenol DELTA-isomerase (EC 5.3.3.5) [Homo sapiens EBP; Mus musculus Ebp; Arabidopsis thaliana At1g20050]: 4alpha-methyl-5alpha-cholest-7-en-3beta-ol = 4alpha-methyl-5alpha-cholesta-8-en-3-ol
   note: natural substrates
   ids: MetaCyc RXN-4286
- 3beta-hydroxysteroid 3-dehydrogenase (EC 1.1.1.270) [Homo sapiens HSD3B1, AKR1C1, HSD17B7, DHRS11; Mus musculus Hsd3b1, Hsd3b4, Hsd3b5, Hsd17b7, Dhrs11; Saccharomyces cerevisiae S288C ERG27]: lathosterol + NADP+ = lathosterone + NADPH + H+
   note: This reaction is similar to E.C. 1.1.1.270.; natural substrates
   ids: MetaCyc RXN-20442
- plant 3beta-hydroxysteroid-4alpha-carboxylate 3-dehydrogenase (decarboxylating) (EC 1.1.1.418) [Arabidopsis thaliana 3BETAHSD/D1, 3BETAHSD/D2]: (3beta,9beta)-4alpha-demethyl-4alpha-carboxy-9,19-cyclolanost-3-ol + NAD+ = 31-norcycloartanone + NADH + CO2
   note: This reaction is similar to EC 1.1.1.270.; natural substrates
   ids: MetaCyc RXN-20434
- plant 3beta-hydroxysteroid-4alpha-carboxylate 3-dehydrogenase (decarboxylating) (EC 1.1.1.418) [Arabidopsis thaliana 3BETAHSD/D1, 3BETAHSD/D2]: 4alpha-carboxy-5alpha-cholest-7-en-3beta-ol + NAD+ = lathosterone + NADH + CO2
   note: This reaction is similar to EC 1.1.1.270.; natural substrates
   ids: MetaCyc RXN-20441
- DELTA14-sterol reductase (EC 1.3.1.70) [Homo sapiens TM7SF2, LBR; Mus musculus Tm7sf2, Lbr; Saccharomyces cerevisiae S288C ERG24; Arabidopsis thaliana FK]: 4alpha-methyl-5alpha-cholesta-8-en-3-ol + NADP+ = 4alpha-methyl-cholesta-8,14-dienol + NADPH + H+
   note: natural substrates
   ids: MetaCyc RXN-20439
Gene names in square brackets are Swiss-Prot proteins with that EC number.

Pathway: cholesterol biosynthesis (plants, early side-chain reductase) (MetaCyc pathway; reactions matched in BKMS-react)